LCE4A (Homo sapiens): relations recorded in Comparative Toxicogenomics Database
Pathway Commons computed the links between genes from records about chemicals. Many just mean that two genes share a chemical or a treatment in the cited papers.

LCE4A is affected by Arsenic [PMID 32525701]; CGP 52608 [PMID 28238834]; Lactic Acid [PMID 30851411]; Resveratrol [PMID 23557933]; benzo[a]pyrene [PMID 27901495]; hydrogen peroxide [PMID 20044591]; valproic acid [PMID 29154799].
LCE4A is in a complex with RORA.